Relations of Homo sapiens TPT1 in Comparative Toxicogenomics Database, through Pathway Commons
Pathway Commons computed the links between genes from records about chemicals. Many just mean that two genes share a chemical or a treatment in the cited papers.

TPT1 has its expression controlled by PARG [PMID 25628927]; TP53 [PMID 24067374].
TPT1 has its state changed by AQP7 [PMID 11972053, 32406909]; AQP9 [PMID 11972053, 19341753, 32406909]; AS3MT [PMID 28537708, 32406909]; CTSL [PMID 23968587, 32406909]; GSTO1 [PMID 16930657, 32406909]; PNP [PMID 12928150, 19248796, 32406909]; SLCO1B1 [PMID 16479312, 32406909].
TPT1 is affected by (Z)-3-butylidenephthalide [PMID 23770345]; 17beta-estradiol [PMID 23019147]; 4,4'-sulfonyldiphenol [PMID 34186270]; 5-aza-2'-deoxycytidine [PMID 19294695]; Arsenic Trioxide [PMID 15949261, 19364129, 20458559]; Delta(9)-tetrahydrocannabinol [PMID 18163980]; Lactic Acid [PMID 30851411]; Osajin [PMID 20706672]; Pomiferin [PMID 20706672]; Resveratrol [PMID 20706672, 23724044]; Rosavin [PMID 20706672]; acrolein [PMID 32699268]; acrylamide [PMID 32763439]; all-trans-retinoic acid [PMID 17218384]; alpha-pinene [PMID 32699268]; aminoglutethimide [PMID 26102013]; aristolochic acid A [PMID 33212167]; arsenite(3-) [PMID 32406909]; artesunate [PMID 33259807]; benzo[a]pyrene [PMID 25628927]; bisphenol A [PMID 21786754, 29275510, 30903817]; bisphenol F [PMID 34186270]; bufalin [PMID 23091618]; cadmium dichloride [PMID 26220685]; chlorogenic acid [PMID 20706672].
TPT1 is affected by chloropicrin [PMID 26352163]; diallyl trisulfide [PMID 16344271]; diuron [PMID 21551480, 35967413]; doxorubicin [PMID 29385562, 29803840]; etoposide [PMID 24067374]; hydrogen peroxide [PMID 24067374]; ivermectin [PMID 32959892]; ouabain [PMID 17268060]; ozone [PMID 32699268]; perfluorooctanoic acid [PMID 22609092]; potassium dichromate [PMID 23718831]; pterostilbene [PMID 24936659]; puerarin [PMID 20706672]; sodium arsenite [PMID 30528433]; sunitinib [PMID 31533062]; trichostatin A [PMID 19294695]; tunicamycin [PMID 29453283]; volatile organic compound [PMID 32699268]; zoledronic acid [PMID 28871336].
TPT1 is in a complex with G3BP1; TP53.